Candidate Homo sapiens genes, from OCR of the figure and alias matching: TSG101

Caption: A schematic of exosome formation. Exosome formation is divided into two main pathways: ‘classical’ and ‘direct’. The ‘direct pathway’ involves exosome formation via direct exocytosis of vesicles, such as MVs originating from the external budding of the plasma membrane. The ‘classical pathway’ requires the re-activation of endosomes that originated from the internal budding of the plasma membrane. This pathway results in MVE. Following the active packaging of their components, MVE can fuse with the plasma membrane, and exosomes will then be released to the extracellular space. Exosomes are composed of a lipid bilayer and contain non-coding miRNAs, transmembrane and cytoplasmic proteins, and single-stranded and double-stranded DNA sequences. Exosomes contain proteins such as tetraspanins, ALIX, class-I and -II MHC molecules, and tumor-derived neo-antigens. ALIX: ALG-2 interacting protein X; ESCRT: Endosomal sorting complexes required for transport; LE/MVB: late endosome/multivesicular body; ILV: Intralumenal vesicle; MHC: Major histocompatibility complex; MVE: multi-vesicular endosomes; NEF: Negative Regulatory Factor. Figure adapted from []
Paper: Role of exosomes in malignant glioma: microRNAs and proteins in pathogenesis and diagnosis. Amir B. Ghaemmaghami, et al. Cell Commun Signal. 2020;18:120. PMC7397575, F1
Pathway figure: Schematic of exosome formation
